Data on one enzyme class from the literature (BRENDA)
Reaction: Uracil 5-carboxylate = Uracil + CO2
Natural substrates and products in Neurospora crassa: Uracil-5-carboxylate -> ? (enzyme is involved in thymidine metabolism) [Griswold 1976]
Substrates and products in Neurospora crassa: Uracil-5-carboxylate -> Uracil + CO2 [Griswold 1976]; Uracil-5-carboxylate -> Uracil + CO2 (no evidence for reverse reaction) [Palmatier 1970]
Cofactors in Neurospora crassa: no cofactor requirement [Palmatier 1970]
pH range in Neurospora crassa: 5.2-10 (activity reduced at pH 5.2 and 10.0) [Palmatier 1970]
Thermal stability in Neurospora crassa: 100 °C (inactivation after 3 min) [Palmatier 1970]
Storage in Neurospora crassa: -30°C, overnight storage, 80% loss of activity [Palmatier 1970]
Purification in Neurospora crassa: partial [Palmatier 1970]

Enzyme: EC 4.1.1.66: uracil-5-carboxylate decarboxylase.
Class: Lyases > Carbon-carbon lyases > Carboxy-lyases
Synonyms: Decarboxylase, uracil-5-carboxylate, uracil-5-carboxylic acid decarboxylase
Protein in Neurospora crassa: studied in [Griswold 1976, Palmatier 1970]

References:
[Griswold 1976] Griswold, W.R.; Madrid, V.O.; Shaffer, P.M.; Tappen, D.C.; Pugh, C.S.G.; Abbott, M.T. Regulation of thymidine metabolism in Neurospora crassa (1976), J. Bacteriol., 125, 1040-1047.
[Palmatier 1970] Palmatier, R.D.; McCroskey, R.P.; Abbott, M.T. The enzymatic conversion of uracil 5-carboxylic acid to uracil and carbon dioxide (1970), J. Biol. Chem., 245, 6706-6710.